EC 1.3.3.5: bilirubin oxidase (BRENDA) (part 2 of 5)
Reaction: 2 bilirubin +
Specific activity in Albifimbria verrucaria: relative activity 0.22, 0.2 g/l BOD stored in 2 g/l poly[(dimethylimino)(2-oxo-1,2-ethanediyl)imino-1,6-hexanediylimino(1-oxo-1,2-ethanediyl)(dimethylimino)-1,6-hexanediyl], 0.1 M MOPS-NaOH solution, pH 7.0, 30°C, 2 days [Katano 2008]; relative activity 0.22, 0.2 g/l BOD stored in 2 g/l poly[(dimethylimino)-1,6-hexanediyl], 0.1 M MOPS-NaOH solution, pH 7.0, 30°C, 2 days [Katano 2008]; relative activity 0.23, 0.2 g/l BOD stored in 0.5 g/l poly(diallydimethylammonium), 0.1 M MOPS-NaOH solution, pH 7.0, 30°C, 2 days [Katano 2008]; relative activity 0.23, 0.2 g/l BOD stored in 2 g/l poly(diallydimethylammonium), 0.1 M MOPS-NaOH solution, pH 7.0, 30°C, 2 days [Katano 2008]; relative activity 0.26, 0.2 g/l BOD stored in 0.5 g/l poly[metacrylpropyltrimethylammonium], 0.1 M MOPS-NaOH solution, pH 7.0, 30°C, 2 days [Katano 2008]; relative activity 0.26, 0.2 g/l BOD stored in 2 g/l poly[metacrylpropyltrimethylammonium], 0.1 M MOPS-NaOH solution, pH 7.0, 30°C, 2 days [Katano 2008]; relative activity 0.27, 0.2 g/l BOD stored in 0.5 g/l poly[(dimethylimino)(2-oxo-1,2-ethanediyl)imino-1,2-ethanediylimino(1-oxo-1,2-ethanediyl)(dimethylimino)-1,3-propanediyl], 0.1 M H2PO4--HPO42- buffer system, pH 7.0, 30°C, 2 days [Katano 2008]; relative activity 0.27, 0.2 g/l BOD stored in 0.5 g/l poly[bis(2-chloroethyl)ether-alt-1,3-bis[3-(dimethylimino)propyl]urea], 0.1 M H2PO4--HPO42- buffer system, pH 7.0, 30°C, 2 days [Katano 2008]; relative activity 0.28, 0.2 g/l BOD stored in 0.5 g/l poly(dimethylamine-co-epichrohydrin), 0.1 M H2PO4--HPO42- buffer system, pH 7.0, 30°C, 2 days [Katano 2008]; relative activity 0.28, 0.2 g/l BOD stored in 0.5 g/l poly[allyamine], 0.1 M MOPS-NaOH solution, pH 7.0, 30°C, 2 days [Katano 2008]; relative activity 0.28, 0.2 g/l BOD stored in 2 g/l poly[allyamine], 0.1 M MOPS-NaOH solution, pH 7.0, 30°C, 2 days [Katano 2008]; relative activity 0.30, 0.2 g/l BOD stored in 0.5 g/l poly[bis(2-chloroethyl)ether-alt-1,3-bis[3-(dimethylimino)propyl]urea], 0.1 M MOPS-NaOH solution, pH 7.0, 30°C, 2 days [Katano 2008]; relative activity 0.30, 0.2 g/l BOD stored in 2 g/l poly[bis(2-chloroethyl)ether-alt-1,3-bis[3-(dimethylimino)propyl]urea], 0.1 M MOPS-NaOH solution, pH 7.0, 30°C, 2 days [Katano 2008]; relative activity 0.31, 0.2 g/l BOD stored in 0.5 g/l poly[lysine], 0.1 M MOPS-NaOH solution, pH 7.0, 30°C, 2 days [Katano 2008]; relative activity 0.31, 0.2 g/l BOD stored in 2 g/l poly[lysine], 0.1 M MOPS-NaOH solution, pH 7.0, 30°C, 2 days [Katano 2008]
Specific activity in Albifimbria verrucaria: relative activity 0.38, 0.2 g/l BOD stored in 0.5 g/l poly(dimethylamine-co-epichrohydrin), 0.1 M MOPS-NaOH solution, pH 7.0, 30°C, 2 days [Katano 2008]; relative activity 0.38, 0.2 g/l BOD stored in 2 g/l poly(dimethylamine-co-epichrohydrin), 0.1 M MOPS-NaOH solution, pH 7.0, 30°C, 2 days [Katano 2008]; relative activity 0.43, 0.2 g/l BOD stored in 0.5 g/l poly[(dimethylimino)(2-oxo-1,2-ethanediyl)imino-1,2-ethanediylimino(1-oxo-1,2-ethanediyl)(dimethylimino)-1,3-propanediyl], 0.1 M MOPS-NaOH solution, pH 7.0, 30°C, 2 days [Katano 2008]; relative activity 0.43, 0.2 g/l BOD stored in 2 g/l poly[(dimethylimino)(2-oxo-1,2-ethanediyl)imino-1,2-ethanediylimino(1-oxo-1,2-ethanediyl)(dimethylimino)-1,3-propanediyl], 0.1 M MOPS-NaOH solution, pH 7.0, 30°C, 2 days [Katano 2008]; relative activity 0.51, 0.2 g/l BOD stored in 0.1 M BisTrisH+-BisTris0 buffer system, pH 7.0, 30°C, 2 days [Katano 2008]; relative activity 0.58, 0.2 g/l BOD stored in 0.5 g/l poly[(dimethylimino)(2-oxo-1,2-ethanediyl)imino-1,2-ethanediylimino(1-oxo-1,2-ethanediyl)(dimethylimino)-1,3-propanediyl], 0.1 M BisTrisH+-BisTris0 buffer system, pH 7.0, 30°C, 2 days [Katano 2008]; relative activity 0.64, 0.2 g/l BOD stored in 0.5 g/l poly[bis(2-chloroethyl)ether-alt-1,3-bis[3-(dimethylimino)propyl]urea], 0.1 M BisTrisH+-BisTris0 buffer system, pH 7.0, 30°C, 2 days [Katano 2008]; relative activity 0.89, 0.2 g/l BOD stored in 0.5 g/l poly(dimethylamine-co-epichrohydrin), 0.1 M BisTrisH+-BisTris0 buffer system, pH 7.0, 30°C, 2 days [Katano 2008]; 2.83 µmol/min/mg [Katano 2008]; relative activity 0.17, 0.2 g/l BOD stored at 30°C for 2 days in 0.1 M H2PO4--HPO42- buffer system, no additive [Katano 2009]; relative activity 0.19, 0.2 g/l BOD stored at 30°C for 2 days in 0.1 M MOPS0-MOPS- buffer system, no additive [Katano 2009]; relative activity 0.25, 0.2 g/l BOD stored at 30°C for 2 days in 0.1 M H2PO4--HPO42- buffer system, 0.5 g/l poly[oxyethylene(dimethylimino)propyl(dimethylimino)ethylene] [Katano 2009]; relative activity 0.27, 0.2 g/l BOD stored at 30°C for 2 days in 0.1 M H2PO4--HPO42- buffer system, 0.5 g/l poly[(dimethylimino)(2-oxo-1,2-ethanediyl)imino-1,2-ethanediylimino(1-oxo-1,2-ethanediyl)-(dimethylimino)-1,3-propanediyl] [Katano 2009]; relative activity 0.27, 0.2 g/l BOD stored at 30°C for 2 days in 0.1 M H2PO4--HPO42- buffer system, 0.5 g/l poly[bis(2-chloroethyl)ether-alt-1,3-bis[3-(dimethylimino)propyl]urea] [Katano 2009]; relative activity 0.28, 0.2 g/l BOD stored at 30°C for 2 days in 0.1 M H2PO4--HPO42- buffer system, 0.5 g/l poly(dimethylamine-co-epichrohydrin) [Katano 2009]
Specific activity in Albifimbria verrucaria: relative activity 0.30, 0.2 g/l BOD stored at 30°C for 2 days in 0.1 M MOPS0-MOPS- buffer system, 0.5 g/l poly[bis(2-chloroethyl)ether-alt-1,3-bis[3-(dimethylimino)propyl]urea] [Katano 2009]; relative activity 0.38, 0.2 g/l BOD stored at 30°C for 2 days in 0.1 M MOPS0-MOPS- buffer system, 0.5 g/l poly(dimethylamine-co-epichrohydrin) [Katano 2009]; relative activity 0.40, 0.2 g/l BOD stored at 30°C for 2 days in 0.1 M MOPS0-MOPS- buffer system, 0.5 g/l poly[oxyethylene(dimethylimino)propyl(dimethylimino)ethylene] [Katano 2009]; relative activity 0.43, 0.2 g/l BOD stored at 30°C for 2 days in 0.1 M MOPS0-MOPS- buffer system, 0.5 g/l poly[(dimethylimino)(2-oxo-1,2-ethanediyl)imino-1,2-ethanediylimino(1-oxo-1,2-etanediyl)-(dimethylimino)-1,3-propanediyl] [Katano 2009]; relative activity 0.51, 0.2 g/l BOD stored at 30°C for 2 days in 0.1 M BisTrisH+-BisTris0 buffer system, no additive [Katano 2009]; relative activity 0.58, 0.2 g/l BOD stored at 30°C for 2 days in 0.1 M BisTrisH+-BisTris0 buffer system, 0.5 g/l poly[(dimethylimino)(2-oxo-1,2-ethanediyl)imino-1,2-ethanediylimino(1-oxo-1,2-etanediyl)-(dimethylimino)-1,3-propanediyl] [Katano 2009]; relative activity 0.64, 0.2 g/l BOD stored at 30°C for 2 days in 0.1 M BisTrisH+-BisTris0 buffer system, 0.5 g/l poly[bis(2-chloroethyl)ether-alt-1,3-bis[3-(dimethylimino)propyl]urea] [Katano 2009]; relative activity 0.64, 0.2 g/l BOD stored at 30°C for 2 days in 0.1 M BisTrisH+-BisTris0 buffer system, 0.5 g/l poly[oxyethylene(dimethylimino)propyl(dimethylimino)ethylene] [Katano 2009]; relative activity 0.89, 0.2 g/l BOD stored at 30°C for 2 days in 0.1 M BisTrisH+-BisTris0 buffer system, 0.5 g/l poly(dimethylamine-co-epichrohydrin) [Katano 2009]; 2.83 µmol/min/mg (commercial preparation, pH not specified in the publication, temperature not specified in the publication) [Ikeda 2009]; 25.4 µmol/min/mg (purified enzyme with substrate 2,2'-azino-bis(3-ethylbenzothiazoline-6-sulfonic acid), pH 6.0, 24°C) [Dos Santos 2010]; 214.3 µmol/min/mg (purified enzyme after anion exchange chromatography step, pH 7.5, 25°C) [Han 2012]; 15.45 µmol/min/mg (purified wild type enzyme, at pH 7.0 and 37°C) [BRENDA reference 765172]
Function in Albifimbria verrucaria: dissociation of type I copper, caused by thermal inactivation, is accompanied by a conformational change and a decrease in secondary structure [Ikeda 2009]; evolution (bilirubin oxidase (BOD) is a sub-group of multicopper oxidases (MCOs) also utilizing four Cu+/2+ ions) [Mano 2012]; BODs have a high efficiency of decolorizing compounds such as Trypan blue and Remazol brilliant blue R under mild pH conditions [Mano 2012]; physiological function (the enzyme is a copper-containing oxidase that catalyzes oxidation of various organic compounds, including phenolic ones, by molecular oxygen, the latter is reduced to water via a fourelectron mechanism) [Khlupova 2015]; physiological function (bilirubin oxidase (BOD) is one of the multicopper oxidoreductases family with many interesting possible biotechnological applications, including biocatalytic reduction of oxygen (O2) at natural pH, biosensing, biobleaching, bioremediation, chemical synthesis, and wine stabilization) [Navaee 2015]; evolution (the enzyme belongs to the multicopper oxidase (MCO) family. These enzymes have four copper atoms that are classified into three types according to their spectroscopic and magnetic properties: type I (T1), type II (T2) and type III (T3) Cu. The MCO family can be separated into two types by substrate specificity. The first group catalyzes the outer sphere oxidation of small organic substrates and include the plant and fungal laccases and ascorbate oxidase, CotA, bilirubin oxidase, and phenoxazinone synthase) [Tasca 2015]
Localisation in Albifimbria verrucaria: extracellular [Han 2012]
Source tissue in Albifimbria verrucaria: culture medium [Tanaka 1982, Gotoh 1989]; commercial preparation [Ikeda 2009, Khlupova 2015, Santoro 2016, Filip 2014, Filip 2017, Navaee 2015, Tasca 2015]; mycelium [Han 2012]
Post-translational modification in Albifimbria verrucaria: glycoprotein [Tanaka 1982]; glycoprotein (two putative N-glycosylation sites at positions 472 and 482) [Koikeda 1993]; glycoprotein (the recombinant enzyme expressed in Pichia pastoris contains non-native type N-linked sugar chains) [Kataoka 2005a]
Variants in Albifimbria verrucaria: C457A (no oxidase activity) [Shimizu 1999]; C457V (no oxidase activity) [Shimizu 1999]; H134/136V (no oxidase activity) [Shimizu 1999]; H456/458V (no oxidase activity) [Shimizu 1999]; H94V (no oxidase activity) [Shimizu 1999]; M467G (weak oxidase activity) [Shimizu 1999]; H456D/H458D (mutant with weak bilirubin oxidase and ferroxidase activity) [Shimizu 2003]; H456K/H458K (mutant with weak bilirubin oxidase and ferroxidase activity) [Shimizu 2003]; H456V/H458V (inactive mutant) [Shimizu 2003]; C457S (can react with dioxygen, affords reaction intermediate I with absorption maxima at 340, 470, and 675 nm) [Kataoka 2005b]; D105A (exhibits 7.5% bilirubin oxidase activity compared to the wild-type enzyme, indicating that Asp105 conserved in all multi-copper oxidases donates a proton to reaction intermediates I and II) [Kataoka 2005b]; D105E (exhibits 46% bilirubin oxidase activity compared to the wild-type enzyme, indicating that Asp105 conserved in all multi-copper oxidases donates a proton to reaction intermediates I and II) [Kataoka 2005b]; D105N (does not react with dioxygen) [Kataoka 2005b]; M467G (with modified spectroscopic properties and redox potential, affords reaction intermediate II with absorption maxima at 355 and 450 nm) [Kataoka 2005b]; M467F (the mutated type I Cu center shows characteristics of phytocyanins) [Kataoka 2008]; M467L (the mutated type I Cu center shows characteristics of phytocyanins) [Kataoka 2008]; Met467Q (reduced activity) [Kataoka 2008]; N459A/M467F (activity is decreased to 1% of the recombinant wild type enzyme, the mutated type I Cu center shows characteristics of phytocyanins, blue copper proteins with an axial coordination of Gln, due to compensatory binding of the distal Asn459) [Kataoka 2008]; biotechnology (bilirubin oxidase has been found to be the best enzyme for converting O2 to H2O as a cathodic enzyme in biofuel cells) [Sakurai 2007]; M467Q (the enzymatic activity of the mutant is very low toward bilirubin but it works as a good catalyst in direct electron transfer-type bioelectrocatalytic reduction of dioxygen into water, the kcat value is 3fold increased) [Kamitaka 2007]; E463Q (site-directed mutagenesis) [Iwaki 2010]; attachment of the purified enzyme to a PGE surface, from pyrolytic graphite plates, modified with 6-amino-2-naphthoic acid, modifiers tested in increasing activity are 4-aminothiophenol, 4-aminobenzonitrile, 2-aminoacridine, 2-aminoanthracene, 1-aminoanthracene, 2-aminochrysene, 4-benzyloxyaniline, 4-aminobenzoic acid, 4-aminophenylacetic acid, 6-amino-2-naphthoic acid, the latter giving best results. Method optimization, cyclic voltammetry measuring the electrocatalytic reduction of dioxygen by platinum electrodeposited on PGE, detailed overview [Dos Santos 2010]
Variants in Albifimbria verrucaria: enzyme immobilization and preparation of a bilirubin oxidase-based air breathing cathode, evaluation by constant monitoring over 45 days, analysis of effect of electrolyte composition on the cathode oxygen reduction reaction output, and of deactivation of the electrocatalytic activity of the enzyme in phosphate buffer saline solution and in activated sludge, anions and cations in autoclaved activated sludge with PBS, overview. Enzyme deactivation is also studied in activated sludge to simulate an environment close to the real waste operation with pollutants, solid particles and bacteria. The presence of low-molecularweight soluble contaminants is identified as the main reason for an immediate enzymatic deactivation within few hours of cathode operation. The presence of solid particles and bacteria does not affect the natural degradation of the enzyme [Santoro 2016]; enzyme immobilization on an electrode, bilirubin oxidase adsorbed on a nanocomposite modified electrode has three distinct redox sites within that show pH dependence: the 1st redox centre with the highest redox potential Ec(1st) = 404 mV vs. Ag/AgCl (614 mV vs. NHE at pH 7.0) exhibits pH dependence with a slope -dEc(1st)/dpH = 66 mVunder a non-turnover process. The 2nd redox centre with a potential Ec(2nd) = 228 mV vs. Ag/AgCl (438 mV vs. NHE at pH 7.0) is not dependent on pH in the absence and presence of O2. Finally, the 3rd redox site with a redox potential Ec(3rd) = 92 mVvs. Ag/AgCl (302 mV vs. NHE at pH 7.0) exhibits pH dependence for a cathodic process with -dEc(3rd)/dpH = 70 mV and for anodic process with -dEa(3rd)/dpH = 73 mV, respectively. Two break points for dependence of Ec(1st) or Ec(3rd) on pH are observed for the 1st (T1) site and the 3rd site assigned to involvement of two acidic amino acids, Asp105 and Glu463. Potential difference between cathodic peaks of BOD as a dependence on pH, overview [Filip 2014]; immobilization of bilirubin oxidase on graphene oxide flakes with different negative charge density for oxygen reduction, effect of graphene oxide charge density on enzyme coverage, electron transfer rate and current density. An effective bilirubin oxidase-based biocathode using graphene oxide can be prepared in 2 steps: 1. electrostatic adsorption of the enzyme on graphene oxide, 2. electrochemical reduction of the enzyme-elektrode composite to form a electrochemically reduced graphene oxide-enzyme film (BOD-ErGO) on the electrode, identification of an optimal charge density of graphene oxide for BOD-ErGO composite preparation, method evaluation and electrode characterization, detailed overview. Results reveal that 1. there is an optimal density of a negative surface charge density needed to obtain high j, GAMMA and kS, 2. a lower negative surface charge density is needed to achieve the highest kS compared to j, GAMMA, and 3. current density is influenced mainly by GAMMA and to lesser extent by kS, suggesting that the electron exchange in all cases is fast enough for not being a limiting factor in a biocatalytic current generation [Filip 2017]
Variants in Albifimbria verrucaria: mediator-free direct electron transfer (DET)-type of immobilization between biocatalysts and electrode surface is achieved by favorable adsorption of BOD on solid surfaces: electrochemical conditioning of aminocarbon nanotubes on a graphene support in an alkaline solution is used to produce -NHOH as hydrophilic functional groups for the efficient immobilization of bilirubin oxidase enzyme. Application of the immobilized enzyme for direct electrocatalytic reduction of O2 is investigated. The onset potential of 0.81 V versus NHE and peak current density of 2.3 mAcm2 for rotating modified electrode at 1250 rpm indicate improved biocatalytic activity of the proposed system for O2 reduction, immobilization of the enzyme on target amino-CNT-Gr modified electrode, method evaluation, detailed overview [Navaee 2015]; mediator-less, direct electro-catalytic reduction of oxygen to water is achieved on spectrographite electrodes modified by physical adsorption of bilirubin oxidases from Myrothecium verrucaria. The existence of an alternative resting form of the enzyme is validated. Effects on the catalytic cycle by temperature, pH and the presence of halogens in the buffer, overview [Tasca 2015]; N394A/W396T (the enzymatic activity of the mutant is prominently decreased compared to the wild type enzyme. The enzyme shows shifts in the redox potential of type I copper towards negative direction by more than 100 mV and decreases in cathodic current in electrochemistry, whereas optical and magnetic properties of type I copper are not affected or sparingly affected) [Kataoka 2020]; W396A (the enzymatic activity of the mutant is prominently decreased compared to the wild type enzyme. The enzyme shows shifts in the redox potential of type I copper towards negative direction by more than 100 mV and decreases in cathodic current in electrochemistry, whereas optical and magnetic properties of type I copper are not affected or sparingly affected) [Kataoka 2020]; W396F (the enzymatic activity of the mutant is prominently decreased compared to the wild type enzyme. The enzyme shows shifts in the redox potential of type I copper towards negative direction by more than 100 mV and decreases in cathodic current in electrochemistry, whereas optical and magnetic properties of type I copper are not affected or sparingly affected) [Kataoka 2020]; W396T (the enzymatic activity of the mutant is prominently decreased compared to the wild type enzyme. The enzyme shows shifts in the redox potential of type I copper towards negative direction by more than 100 mV and decreases in cathodic current in electrochemistry, whereas optical and magnetic properties of type I copper are not affected or sparingly affected) [Kataoka 2020]
Variants in Albifimbria verrucaria: W396Y (the enzymatic activity of the mutant is prominently decreased compared to the wild type enzyme. The enzyme shows shifts in the redox potential of type I copper towards negative direction by more than 100 mV and decreases in cathodic current in electrochemistry, whereas optical and magnetic properties of type I copper are not affected or sparingly affected) [Kataoka 2020]; M467Q (the mutant is inactive against bilirubin. A post-translational crosslink between Trp396 and His398, formed in the vicinity of the T1Cu site in wild type enzyme, is absent in the mutant) [Akter 2018]; M467Q (the catalytic activity of the mutant is quite low (about 0.3% of wild type activity)) [Tokiwa 2018]; W396A (the mutant shows increased activity with bilirubin, 2,2'-azino-bis(3-ethylbenzothiazoline-6-sulfonic acid) or ferricyanide compared to the wild type enzyme) [Koval 2019]; W396D (the mutant shows practically zero activity compared to the wild type enzyme) [Koval 2019]; W396F (the mutant shows decreased activity with bilirubin and increased activity with 2,2'-azino-bis(3-ethylbenzothiazoline-6-sulfonic acid) or ferricyanide compared to the wild type enzyme) [Koval 2019]
Subunits in Albifimbria verrucaria: monomer (1 * 64000, difference to deduced MW may be due to glycosylation, SDS-PAGE) [Koikeda 1993]; monomer (1 * 45000-50000, smear, SDS-PAGE) [Xu 1996]; monomer (1 * 63000, recombinant wild-type enzyme, SDS-PAGE) [Shimizu 1999]; monomer (1 * 66000, authentic enzyme, SDS-PAGE) [Shimizu 1999]; x * 66000, SDS-PAGE [Kataoka 2005a]; molecular-dynamics simulation of a BOD-mediator complex, mediator is 2,2'-azino-bis(3-ethylbenzthiazoline-6-sulfonic acid), i.e. ABTS, overview [Mizutani 2010]; x * 63000 [Liu 2009]; x * 64200 [Dos Santos 2010]; monomer (1 * 68100, SDS-PAGE) [Han 2012]; x * 60000, SDS-PAGE [Tang 2020]; x * 68000, SDS-PAGE [Gross 2017, BRENDA reference 765172]; monomer (1 * 60000, SDS-PAGE) [Tokiwa 2018]
Molecular weight in Albifimbria verrucaria: 52000 Da (gel filtration) [Tanaka 1982, Murao 1981]; 59950 Da (deduced from amino acid sequence) [Koikeda 1993]; 64000 Da (1 * 64000, difference to deduced MW may be due to glycosylation, SDS-PAGE) [Koikeda 1993]; 63000 Da (1 * 63000, recombinant wild-type enzyme, SDS-PAGE) [Shimizu 1999]; 66000 Da (1 * 66000, authentic enzyme, SDS-PAGE) [Shimizu 1999]; 66000 Da (x * 66000, SDS-PAGE) [Kataoka 2005a]; 66000 Da (all mutants expressed in Pichia pastoris, SDS-PAGE) [Kataoka 2005b]; 68000 Da [Katano 2009]; 63000 Da (x * 63000) [Liu 2009]; 64200 Da [Dos Santos 2010]; 68000 Da (about, native PAGE) [Han 2012]; 68100 Da (1 * 68100, SDS-PAGE) [Han 2012]
pH optimum in Albifimbria verrucaria: 8 [Tanaka 1982, Murao 1981, Chen 1998]; 5-7 (oxidation of 1,1'-dimethylferrocene, activity decreases above pH 7.5) [Male 1994]; 2.7 (oxidation of 2,2'-azino-bis(3-ethylbenzthioline-6-sulfonic acid)) [Xu 1996]; 8.2 (oxidation of syringaldazine) [Xu 1996]; 8.2 (oxidation of conjugated and unconjugated bilirubin) [Zhou 1999]; 7.5 [Kataoka 2005a]; 4 (using 2,2'-azino-bis(3-ethylbenzothiazoline-6-sulfonic acid) as a substrate) [Otsuka 2007]; 6.5-7.5 (using p-phenylenediamine as a substrate) [Otsuka 2007]; 8-8.5 (using o-aminophenol as a substrate) [Otsuka 2007]; 6 [Katano 2008]; 7 (activity assay) [Katano 2009]; 8 (assay at) [Iwaki 2010]; 5 (with substrate remazol brilliant blue R, in absence of 2,2'-azino-bis(3-ethylbenzothiazoline-6-sulfonic acid)) [Liu 2009]; 8 (with substrate remazol brilliant blue R and activating 2,2'-azino-bis(3-ethylbenzothiazoline-6-sulfonic acid)) [Liu 2009]; 6 (assay at, substrate 2,2'-azino-bis(3-ethylbenzothiazoline-6-sulfonic acid)) [Dos Santos 2010]; BODs display a high activity and stability at neutral pH [Mano 2012]; 7.5 (substrate bilirubin) [Han 2012]; 7.5 (assay at) [Santoro 2016]; 7-8.5 [Tasca 2015]; 8 (enzyme nanoparticles immobilized on polyethylene film) [Rawal 2021]; 7 [BRENDA reference 765172]
pH range in Albifimbria verrucaria: 4.5-8.2 (under acidic condition enzyme oxidizes only conjugated bilirubin) [Zhou 1999]; 3.5-4.5 (using 2,2'-azino-bis(3-ethylbenzothiazoline-6-sulfonic acid) as a substrate) [Otsuka 2007]; 6.5-8 (using p-phenylenediamine or o-aminophenol as a substrate) [Otsuka 2007]; 5-8.5 (activity range with substrate remazol brilliant blue R, profile overview) [Liu 2009]; 3-9.5 (activity range, inactive above and below. In reaction with electron donor substrates, the enzyme exhibits the maximal activity at acidic pH values: pH 4.0 for 2,2'-azino-bis-[3-ethylbenzthiazoline-6-sulfonic acid] (ABTS) and pH 3.0 for potassium ferricyanide. Catalytic activity decreases on pH increase, and the enzyme becomes completely inactive at pH above 9.5. At neutral pH values, bilirubin oxidase retains about 50% maximal activity in oxidation of both substrates. In reaction with a hydrogen atom donor (catechol), the pH profile of the enzyme activity is shifted to alkaline values: enzymatic activity is not exhibited at pH below 6.0. This is probably related with the higher reactivity of the substrate as a phenolate anion) [Khlupova 2015]
Temperature optimum in Albifimbria verrucaria: 40 °C [Tanaka 1982, Murao 1981, Chen 1998, Kataoka 2005a, Mano 2012, BRENDA reference 765172]; 55 °C (enzyme immobilized on alginate-silicate beads) [Chen 1998]; 40 °C (with substrate remazol brilliant blue R) [Liu 2009]; 24 °C (assay at, substrate 2,2'-azino-bis(3-ethylbenzothiazoline-6-sulfonic acid)) [Dos Santos 2010]; 40 °C (substrate bilirubin) [Han 2012]; 30-60 °C [Tasca 2015]; 35 °C (enzyme nanoparticles immobilized on polyethylene film) [Rawal 2021]
Temperature range in Albifimbria verrucaria: 20-60 °C (20°C: about 60% of maximum, 60°C: about 40% of maximum) [Tanaka 1982]; 20-60 °C (activity range, profile overview) [Liu 2009]
pI in Albifimbria verrucaria: 4.1 [Katano 2008, Katano 2009]; 5 (isoelectric focusing) [Koval 2019]
pH stability in Albifimbria verrucaria: 9.2-9.7 (5°C, 5 days, unstable below pH 9.0) [Murao 1982]; 5-9.7 (37°C, 60 min) [Tanaka 1982]; 9.2-9.7 [Tanaka 1982]; 8 (stability drops when 100 mM cetyltrimethyl ammonium bromide are added to the aqueous solution, half-life of inactivation: 1500 min) [Skrika-Alexopoulos 1993b]; 11 enzyme is completey inactivated above pH 11.0 due to unfolding [Samejima 1994]; 2.7-9 [Xu 1996]; the reaction of BOD at gold electrodes is shown to be efficient only at low pH [Dronov 2007]; BODs display a high activity and stability at neutral pH [Mano 2012]; 9 (loss of 50% of its activity at pH 9.0) [Tasca 2015]
Thermal stability in Albifimbria verrucaria: 37 °C (15 min, stable up to 37°C) [Tanaka 1982]; 4 °C (pH 7.4, half-life: 300 h) [Sung 1986]; 22 °C (pH 7.4, half-life: 25 h) [Sung 1986]; 37 °C (soluble enzyme, half-life: 12 h immobilized enzyme, half-life: 63 h) [Sung 1986]; 20-60 °C (at pH 6.1) [Xu 1996]; 20-70 °C (at pH 9.0) [Xu 1996]; 20-30 °C (at pH 2.7) [Xu 1996]; 70 °C (lyophilized enzyme stored at 70°C in the presence of polyvinylalcohol for 5 h, 40% of acitivity are lost after rehydration) [Nakai 1998]; 20-60 °C (1 h incubation at 60°C, free enzyme retains 26% of its original activity, immobilized enzyme 73%) [Chen 1998]; 70 °C (lyophilized enzyme stored at 70°C in the presence of alpha,beta-poly(N-hydroxyethyl)-L-aspartamide for 5 h, about 10% of acitivity are lost after rehydration) [Yoshioka 2000]; 60 °C (half-life of the recombinant enzyme expressed in Escherichia coli is 90 min, half-life of authentic enzyme is 15 min) [Kataoka 2005a]; 50-70 °C (the half life of BOD at 50°C is 114 min, residual activity after 30 min at 50°C is 83.3% of the original activity, at 70°C BOD activity disappears within several min) [Ikeda 2008]; 40-61 °C (sol-gel encapsulated BOD shows no decrease in relative activity until over 50°C while free enzyme loses some 40% activity at 40°C) [Lim 2007]; 60 °C (irreversible thermal inactivation, dynamics and kinetics, overview) [Ikeda 2009]; 60 °C (half-life of the wild-type enzyme is 15 min, and of the recombinant enzyme 90 min) [Mano 2012]; 40-50 °C (the enzyme activity is stable after incubation for 1 h at a temperature up to 40°C, thermal stability is decreased beyond 50?C) [Han 2012]; 60 °C (the activity appears to remain constant up to 60°C) [Tasca 2015]

References:
[Murao 1982] Murao, S.; Tanaka, N. Isolation and identification of a microorganism producing bilirubin oxidase (1982), Agric. Biol. Chem., 46, 2031-2034.
[Tanaka 1982] Tanaka, N.; Murao, S. Purification and some properties of bilirubin oxidase of Myrotheticum verrucaria MT-1 (1982), Agric. Biol. Chem., 46, 2499-2503.
[Gotoh 1989] Gotoh, Y.; Kondo, Y.; Kaji, H.; Takeda, A.; Samejima, T. Characterization of copper atoms in bilirubin oxidase by spectroscopic analyses (1989), J. Biochem., 106, 621-626.
[Sung 1986] Sung, C.; Lavin, A.; Klibanov, A.M.; Langer, R. An immobilized enzyme reactor for the detoxification of bilirubin (1986), Biotechnol. Bioeng., 28, 1531-1539.
[Murao 1981] Murao, S.; Tanaka, N. A new enzyme "bilirubin oxidase" produced by Myrotheticum verrucaria MT-1 (1981), Agric. Biol. Chem., 45, 2383-2384.
[Skrika-Alexopoulos 1993b] Skrika-Alexopoulos, E.; Muir, J.; Freedman, R.B. Stability of bilirubin oxidase in organic solvent media: A comparative study on two low-water systems (1993), Biotechnol. Bioeng., 41, 894-899.
[Koikeda 1993] Koikeda, S.; Ando, K.; Kaji, H.; Inoue, T.; Murao, S.; Takeuchi, K.; Samejima, T. Molecular cloning of the gene for bilirubin oxidase from Myrothecium verrucaria and its expression in yeast (1993), J. Biol. Chem., 268, 18801-18809.
[Male 1994] Male, K.B.; Luong, J.H.T. Characterization and kinetic studies of a novel dye prepared from the oxidation of a water-soluble 1,1'-dimethylferrocene-2-hydroxypropyl-.beta-cyclodextrin complex using immobilized bilirubin oxidase (1994), Enzyme Microb. Technol., 16, 425-431.
[Samejima 1994] Samejima, T.; Wu, C.S.; Shiboya, K.; Kaji, H.; Koikeda, S.; Ando, K.; Yang, J.T. Conformation of bilirubin oxidase in native and denatured states (1994), J. Protein Chem., 13, 307-313.
[Xu 1996] Xu, F.; Shin, W.; Brown, S.H.; Wahleithner, J.A.; Sundaram, U.M.; Solomon, E.I. A study of a series of recombinant fungal laccases and bilirubin oxidase that exhibit significant differences in redox potential, substrate specificity, and stability (1996), Biochim. Biophys. Acta, 1292, 303-311.
[Nakai 1998] Nakai, Y.; Yoshioka, S.; Aso, Y.; Kojima, S. Solid-state rehydration-induced recovery of bilirubin oxidase activity in lyophilized formulations reduced during freeze-drying (1998), Chem. Pharm. Bull., 46, 1031-1033.
[Chen 1998] Chen, J.P.; Wang, H.Y. Improved properties of bilirubin oxidase by entrapment in alginate-silicate sol-gel matrix (1998), Biotechnol. Tech., 12, 851-853.
[Zhou 1999] Zhou, X.M.; Liu, J.W.; Zou, X.; Chen, J.J. Monitoring catalytic reaction of bilirubin oxidase and determination of bilirubin and bilirubin oxidase activity by capillary electrophoresis (1999), Electrophoresis, 20, 1916-1920.
[Shimizu 1999] Shimizu, A.; Kwon, J.H.; Sasaki, T.; Satoh, T.; Sakurai, N.; Sakurai, T.; Yamaguchi, S.; Samejima, T. Myrothecium verrucaria Bilirubin Oxidase and Its Mutants for Potential Copper Ligands (1999), Biochemistry, 38, 3034-3042.
[Yoshioka 2000] Yoshioka, S.; Aso, Y.; Kojima, S.; Tanimoto, T. Effect of polymer excipients on the enzyme activity of lyophilized bilirubin oxidase and beta-galactosidase formulations (2000), Chem. Pharm. Bull., 48, 283-285.
[Shimizu 2003] Shimizu, A.; Samejima, T.; Hirota, S.; Yamaguchi, S.; Sakurai, N.; Sakurai, T. Type III Cu mutants of Myrothecium verrucaria bilirubin oxidase (2003), J. Biochem., 133, 767-772.
[Kataoka 2005a] Kataoka, K.; Tanaka, K.; Sakai, Y.; Sakurai, T. High-level expression of Myrothecium verrucaria bilirubin oxidase in Pichia pastoris, and its facile purification and characterization (2005), Protein Expr. Purif., 41, 77-83.
[Kataoka 2005b] Kataoka, K.; Kitagawa, R.; Inoue, M.; Naruse, D.; Sakurai, T.; Huang, H.W. Point mutations at the type I Cu ligands, Cys457 and Met467, and at the putative proton donor, Asp105, in Myrothecium verrucaria bilirubin oxidase and reactions with dioxygen (2005), Biochemistry, 44, 7004-7012.
[Otsuka 2007] Otsuka, K.; Sugihara, T.; Tsujino, Y.; Osakai, T.; Tamiya, E. Electrochemical consideration on the optimum pH of bilirubin oxidase (2007), Anal. Biochem., 370, 98-106.
[Ikeda 2008] Ikeda, T.; Tatsumi, H.; Katano, H.; Wanibuchi, M.; Hibi, T.; Kajino, T. A bioelectrocatalysis method for the kinetic measurement of thermal inactivation of a redox enzyme, bilirubin oxidase (2008), Anal. Sci., 24, 237-241.
[Kataoka 2008] Kataoka, K.; Tsukamoto, K.; Kitagawa, R.; Ito, T.; Sakurai, T. Compensatory binding of an asparagine residue to the coordination-unsaturated type I Cu center in bilirubin oxidase mutants (2008), Biochem. Biophys. Res. Commun., 371, 416-419.
[Sakurai 2007] Sakurai, T.; Kataoka, K. Basic and applied features of multicopper oxidases, CueO, bilirubin oxidase, and laccase (2007), Chem. Rec., 7, 220-229.
[Dronov 2007] Dronov, R.; Kurth, D.G.; Scheller, F.W.; Lisdat, F. Direct and cytochrome c mediated electrochemistry of bilirubin oxidase on gold (2007), Electroanalysis, 19, 1642-1646.
[Kamitaka 2007] Kamitaka, Y.; Tsujimura, S.; Kataoka, K.; Sakurai, T.; Ikeda, T.; Kano, K. Effects of axial ligand mutation of the type I copper site in bilirubin oxidase on direct electron transfer-type bioelectrocatalytic reduction of dioxygen (2007), J. Electroanal. Chem., 601, 119-124.
[Lim 2007] Lim, J.; Cirigliano, N.; Wang, J.; Dunn, B. Direct electron transfer in nanostructured sol-gel electrodes containing bilirubin oxidase (2007), Phys. Chem. Chem. Phys., 9, 1809-1814.
[Katano 2008] Katano, H.; Tatsumi, H.; Hibi, T.; Ikeda, T.; Tsukatani, T. Application of polyammonium cations to enzyme-immobilized electrode: application as enzyme stabilizer for bilirubin oxidase (2008), Anal. Sci., 24, 1421-1424.
[Katano 2009] Katano, H.; Uematsu, K.; Hibi, T.; Ikeda, T.; Tsukatani, T. Application of poly[oxyethylene(dimethylimino)propyl-(dimethylimino)ethylene] as enzyme stabilizer for bilirubin oxidase immobilized electrode (2009), Anal. Sci., 25, 1077-1081.
[Mizutani 2010] Mizutani, K.; Toyoda, M.; Sagara, K.; Takahashi, N.; Sato, A.; Kamitaka, Y.; Tsujimura, S.; Nakanishi, Y.; Sugiura, T.; Yamaguchi, S.; Kano, K.; Mikami, B. X-ray analysis of bilirubin oxidase from Myrothecium verrucaria at 2.3 A resolution using a twinned crystal (2010), Acta Crystallogr. Sect. F, 66, 765-770.
[Ikeda 2009] Ikeda, T.; Uematsu, K.; Ma, H.; Katano, H.; Hibi, T. Measurements of reversible and irreversible inactivation processes of a redox enzyme, bilirubin oxidase, by electrochemical methods based on bioelectrocatalysis (2009), Anal. Sci., 25, 1283-1288.
[Iwaki 2010] Iwaki, M.; Kataoka, K.; Kajino, T.; Sugiyama, R.; Morishita, H.; Sakurai, T. ATR-FTIR study of the protonation states of the Glu residue in the multicopper oxidases, CueO and bilirubin oxidase (2010), FEBS Lett., 584, 4027-4031.
[Liu 2009] Liu, Y.; Huang, J.; Zhang, X. Decolorization and biodegradation of remazol brilliant blue R by bilirubin oxidase (2009), J. Biosci. Bioeng., 108, 496-500.
[Dos Santos 2010] Dos Santos, L.; Climent, V.; Blanford, C.F.; Armstrong, F.A. Mechanistic studies of the blue Cu enzyme, bilirubin oxidase, as a highly efficient electrocatalyst for the oxygen reduction reaction (2010), Phys. Chem. Chem. Phys., 12, 13962-13974.
[Mano 2012] Mano, N. Features and applications of bilirubin oxidases (2012), Appl. Microbiol. Biotechnol., 96, 301-307.
[Han 2012] Han, X.; Zhao, M.; Lu, L.; Liu, Y. Purification, characterization and decolorization of bilirubin oxidase from Myrothecium verrucaria 3.2190 (2012), Fungal Biol., 116, 863-871.
[Khlupova 2015] Khlupova, M.E.; Vasileva, I.S.; Shumakovich, G.P.; Morozova, O.V.; Chertkov, V.A.; Shestakova, A.K.; Kisin, A.V.; Yaropolov, A.I. Enzymatic polymerization of dihydroquercetin using bilirubin oxidase (2015), Biochemistry (Moscow), 80, 233-241 .
[Santoro 2016] Santoro, C.; Babanova, S.; Erable, B.; Schuler, A.; Atanassov, P. Bilirubin oxidase based enzymatic air-breathing cathode operation under pristine and contaminated conditions (2016), Bioelectrochemistry, 108, 1-7 .
[Filip 2014] Filip, J.; Tkac, J. The pH dependence of the cathodic peak potential of the active sites in bilirubin oxidase (2014), Bioelectrochemistry, 96, 14-20 .
[Filip 2017] Filip, J.; Andicsova-Eckstein, A.; Vikartovska, A.; Tkac, J. Immobilization of bilirubin oxidase on graphene oxide flakes with different negative charge density for oxygen reduction. The effect of GO charge density on enzyme coverage, electron transfer rate and current density (2017), Biosens. Bioelectron., 89, 384-389 .
[Navaee 2015] Navaee, A.; Salimi, A.; Jafari, F. Electrochemical pretreatment of amino-carbon nanotubes on graphene support as a novel platform for bilirubin oxidase with improved bioelectrocatalytic activity towards oxygen reduction (2015), Chemistry, 21, 4949-4953 .
[Tasca 2015] Tasca, F.; Farias, D.; Castro, C.; Acuna-Rougier, C.; Antiochia, R. Bilirubin oxidase from Myrothecium verrucaria physically absorbed on graphite electrodes. Insights into the alternative resting form and the sources of activity loss (2015), PLoS ONE, 10, e0132181 .
[Kataoka 2020] Kataoka, K.; Ito, T.; Okuda, Y.; Sakai, Y.; Yamashita, S.; Sakurai, T. Roles of the indole ring of Trp396 covalently bound with the imidazole ring of His398 coordinated to type I copper in bilirubin oxidase (2020), Biochem. Biophys. Res. Commun., 521, 620-624 .
[Tang 2020] Tang, J.; Yan, X.; Huang, W.; Engelbrekt, C.; Duus, J.O.; Ulstrup, J.; Xiao, X.; Zhang, J. Bilirubin oxidase oriented on novel type three-dimensional biocathodes with reduced graphene aggregation for biocathode (2020), Biosens. Bioelectron., 167, 112500 .
[Akter 2018] Akter, M.; Tokiwa, T.; Shoji, M.; Nishikawa, K.; Shigeta, Y.; Sakurai, T.; Higuchi, Y.; Kataoka, K.; Shibata, N. Redox potential-dependent formation of an unusual His-Trp bond in bilirubin oxidase (2018), Chemistry, 24, 18052-18058 .
[Rawal 2021] Rawal, R.; Kharangarh, P.R.; Dawra, S.; Bhardwaj, P. Synthesis, characterization and immobilization of bilirubin oxidase nanoparticles (BOxNPs) with enhanced activity Application for serum bilirubin determination in jaundice patients (2021), Enzyme Microb. Technol., 143, 109716 .
[Gross 2017] Gross, A.J.; Chen, X.; Giroud, F.; Travelet, C.; Borsali, R.; Cosnier, S. Redox-active glyconanoparticles as electron shuttles for mediated electron transfer with bilirubin oxidase in solution (2017), J. Am. Chem. Soc., 139, 16076-16079 .
[BRENDA reference 765172] BRENDA reference 765172 
[Tokiwa 2018] Tokiwa, T.; Shoji, M.; Sladek, V.; Shibata, N.; Higuchi, Y.; Kataoka, K.; Sakurai, T.; Shigeta, Y.; Misaizu, F. Structural changes of the trinuclear copper center in bilirubin oxidase upon reduction (2018), Molecules, 24, 76 .
[Koval 2019] Koval, T.; Svecova, L.; Ostergaard, L.H.; Skalova, T.; Duskova, J.; Hasek, J.; Kolenko, P.; Fejfarova, K.; Stransky, J.; Trundova, M.; Dohnalek, J. Trp-His covalent adduct in bilirubin oxidase is crucial for effective bilirubin binding but has a minor role in electron transfer (2019), Sci. Rep., 9, 13700 .